Relations of Homo sapiens TPT1P8 in Comparative Toxicogenomics Database, through Pathway Commons

TPT1P8 is affected by AM-251 [PMID 16500647]; disodium selenite [PMID 18175754]; formaldehyde [PMID 27664576]; propanal [PMID 26079696]; valproic acid [PMID 23527032].